Reaction: D-cellobiono-1,5-lactone + a reduced two electron carrier = beta-cellobiose + Acceptor
Not balanced or not checked.

The same reaction in each source database:
- MetaCyc: an oxidized electron carrier + beta-D-cellobiose = a reduced two electron carrier + cellobiono-1,5-lactone
- ModelSEED: beta-Cellobiose + Acceptor = Cellobiose-1,5-lactone + Donor-H2

Names: cellobiose oxidoreductase; CBOR; CDH; CELLOBIOSE-DEHYDROGENASE-ACCEPTOR-RXN.c; Phanerochaete chrysosporium cellobiose oxidoreductase; cellobiose dehydrogenase; cellobiose dehydrogenase (acceptor); cellobiose oxidase; cellobiose:(acceptor) 1-oxidoreductase; cellobiose:acceptor 1-oxidoreductase; cellobiose:oxygen 1-oxidoreductase
EC numbers: 1.1.99.18 (cellobiose dehydrogenase (acceptor))
Source identifiers: MetaCyc CELLOBIOSE-DEHYDROGENASE-ACCEPTOR-RXN, ModelSEED rxn19278
MetaNetX MNXR115752
